cytokinins degradation

Organism: Arabidopsis thaliana
Source: AraCyc 15.0

Steps:
1. trans-zeatin riboside + H2O + FAD + H+ => adenosine + 3-methyl-4-trans-hydroxy-2-butenal + FADH2 (EC 1.5.99; RXN-4681)
   enzyme: cytokinin oxidase, encoded by AT1G75450.1, CKX6 (AT3G63440.1); evidence: author statement, PMID 14555694
   enzyme: cytokinin oxidase, encoded by CKX1 (AT2G41510.1); evidence: experimental, PMID 14555694
   enzyme: trans-zeatin riboside:FAD oxidoreductase, encoded by AT2G41510.2; evidence: computational
2. cis-zeatin + H2O + FAD + H+ => 3-methyl-4-cis-hydroxy-2-butenal + adenine + FADH2 (EC 1.5.99; RXN-4662)
   enzyme: cytokinin oxidase, encoded by CKX1 (AT2G41510.1); evidence: experimental, PMID 14555694
   enzyme: cytokinin oxidase, encoded by AT1G75450.1, CKX6 (AT3G63440.1); evidence: author statement, PMID 14555694
   enzyme: cis-zeatin:FAD oxidoreductase, encoded by AT2G41510.2; evidence: computational
3. trans-zeatin + H2O + FAD + H+ => adenine + 3-methyl-4-trans-hydroxy-2-butenal + FADH2 (EC 1.5.99; RXN-4661)
   enzyme: cytokinin oxidase/dehydrogenase, encoded by CKX4 (AT4G29740.2)
   enzyme: trans-zeatin:FAD oxidoreductase, encoded by CKX3 (AT5G56970.1), CKX2 (AT2G19500.1); evidence: computational
   enzyme: cytokinin oxidase, encoded by CKX6 (AT3G63440.1), AT1G75450.1; evidence: author statement, PMID 14555694
4. isopentenyl adenosine + H2O + FAD + H+ => adenosine + 3-methyl-2-butenal + FADH2 (EC 1.5.99; RXN-4641)
   enzyme: cytokinin oxidase, encoded by CKX1 (AT2G41510.1); evidence: experimental, PMID 14555694
   enzyme: isopentenyl adenosine:FAD oxidoreductase, encoded by AT2G41510.2; evidence: computational
   enzyme: cytokinin oxidase, encoded by AT1G75450.1, CKX6 (AT3G63440.1); evidence: author statement, PMID 14555694
5. N6-dimethylallyladenine + FAD + H2O + H+ => 3-methyl-2-butenal + adenine + FADH2 (EC 1.5.99; RXN-4621)
   enzyme: cytokinin oxidase/dehydrogenase, encoded by CKX4 (AT4G29740.2)
   enzyme: isopentenyladenine:FAD oxidoreductase, encoded by AT2G41510.2, CKX3 (AT5G56970.1); evidence: computational
   enzyme: cytokinin oxidase, encoded by CKX6 (AT3G63440.1), AT1G75450.1; evidence: author statement, PMID 14555694
   enzyme: cytokinin oxidase, encoded by CKX1 (AT2G41510.1); evidence: experimental, PMID 14555694
   enzyme: cytokinin oxidase/dehydrogenase, encoded by CKX2 (AT2G19500.1); evidence: computational, PMID 14555694

Genes (6): CKX5, CKX1, CKX6, CKX4, CKX3, CKX2

Identifier: PWY-2841
Synonyms: Cytokinins oxidation
Pathway class: Cytokinin Degradation; Metabolic Clusters
Evidence: author statement, experimental
References: PMID 11154345, 12721786

Summary:
Cytokinins are irreversibly degraded by cytokinin oxidases which catalyse cleavage of the N6-isopentenyl-side chain resulting in formation of adenine-type compounds. Cytokinins isopentenyladenine, zeatins and their ribosides are cleaved in a single enzymatic step by oxidative side chain cleavage. This activity has been recorded in many plants and is thought to plant a key role in controlling cytokinin levels in plants.
